Mapk10: innate immunity interactions
Curated in InnateDB. Organism: Mus musculus.

- Mapk10 interacts with Arrb2 (physical association). anti tag coimmunoprecipitation, kidney cell line, PMID 19783052
- Mapk10 physically interacts with Mapkbp1 (physical interaction). two hybrid, PMID 10471813; affinity chromatography technology, fibroblast, kidney cell line, PMID 10471813; unspecified method, PMID 10471813
- Mapk10 physically interacts with Sarm1 (physical interaction). coimmunoprecipitation, neuron, hippocampus, PMID 17724133
- Mapk8ip3 physically interacts with Mapk10 (physical interaction). affinity chromatography technology, PMID 11024282; coimmunoprecipitation, stem cell, embryonic stem cell, PMID 12968026; unspecified method, PMID 10523642
- SPAG9 physically interacts with Mapk10 (physical interaction). anti tag coimmunoprecipitation, fibroblast, kidney, PMID 15693750